Organism: Pectobacterium carotovorum subsp. carotovorum (strain PC1)

Sub-pathway: L-seryl-tRNA(Sec) from L-serine and tRNA(Sec)
Step 1 of 1: Serine--tRNA ligase, gene serS (PC1_1722), UniProt C6DF54, EC 6.1.1.11
  tRNA(Ser) + L-serine + ATP = L-seryl-tRNA(Ser) + AMP + diphosphate + H(+) [RHEA:12292]
  tRNA(Sec) + L-serine + ATP = L-seryl-tRNA(Sec) + AMP + diphosphate + H(+) [RHEA:42580]
  Location: Cytoplasm
  Function: Catalyzes the attachment of serine to tRNA(Ser). Is also able to aminoacylate tRNA(Sec) with serine, to form the misacylated tRNA L-seryl-tRNA(Sec), which will be further converted into selenocysteinyl-tRNA(Sec).
  Evidence for the pathway: by sequence model

Pathway: selenocysteinyl-tRNA(Sec) biosynthesis (aminoacyl-trna biosynthesis) in Pectobacterium carotovorum subsp. carotovorum (strain PC1).
